PNCK (pregnancy up-regulated non-ubiquitously expressed CaM kinase)
Signalling relations curated in SPIKE. Organism: Homo sapiens.

Member of: CAMK1/F (family)